Equation: (24R,24(1)R)-fucosterol epoxide = desmosterol + acetaldehyde
Left side:
- (24R,24(1)R)-fucosterol epoxide [(3β,24R,24'R)-fucosterol epoxide]: CHEBI:15577; formula C29H48O2, charge 0; SMILES CC(C)[C@@]1(CC[C@@H](C)[C@H]2CC[C@H]3[C@@H]4CC=C5C[C@@H](O)CC[C@]5(C)[C@H]4CC[C@]23C)O[C@@H]1C
Right side:
- desmosterol: CHEBI:17737; formula C27H44O, charge 0; SMILES CC(C)=CCC[C@@H](C)[C@H]1CC[C@H]2[C@@H]3CC=C4C[C@@H](O)CC[C@]4(C)[C@H]3CC[C@]12C
- acetaldehyde: CHEBI:15343; formula C2H4O, charge 0; SMILES CC=O
Reaction SMILES (left to right): [H][C@@]12C/C=C3/C[C@@H](O)CC[C@]3(C)[C@@]1([H])CC[C@@]1(C)[C@@]2([H])CC[C@]1([H])[C@H](C)CC[C@]1(C(C)C)O[C@@H]1C>>[H][C@@]12C/C=C3/C[C@@H](O)CC[C@]3(C)[C@@]1([H])CC[C@@]1(C)[C@@]2([H])CC[C@]1([H])[C@H](C)CCC=C(C)C.[H]C(C)=O
Status: approved, chemically balanced.

Literature: PMID:3913328

Enzyme classification: EC 4.1.2.33, fucosterol-epoxide lyase
Gene Ontology function: GO:0047906 fucosterol-epoxide lyase activity
Cross-references: MetaCyc FUCOSTEROL-EPOXIDE-LYASE-RXN; MetaCyc FUCOSTEROL-EPOXIDE-LYASE-RXN; KEGG R03723
Rhea entry RHEA:10884.
